N-acetylmuramate degradation in Bacillus subtilis (strain 168)

Class: Amino-sugar metabolism

Member: N-acetylmuramic acid 6-phosphate etherase, gene murQ (BSU01700), UniProt Q45582, EC 4.2.1.126
  N-acetyl-D-muramate 6-phosphate + H2O = N-acetyl-D-glucosamine 6-phosphate + (R)-lactate [RHEA:26410]
  Function: Specifically catalyzes the cleavage of the D-lactyl ether substituent of MurNAc 6-phosphate, producing GlcNAc 6-phosphate and D-lactate.
  Evidence for the pathway: by sequence model
